Pathway figure: Diabetes and Cardiovascular Complications: The Epidemics Continue
Paper: Diabetes and Cardiovascular Complications: The Epidemics Continue. Raquel López-Díez, et al. Curr Cardiol Rep. 2021;23(7):74. PMC8173334, F1
Automatic matches of the figure's words to Homo sapiens gene names (unchecked): PTMS, IRF4, IRF9, IRF7, AR

Caption: Updates in diabetes and CVD. This review focused on recent updates in mechanisms underlying accelerated CVD in diabetes. In the field of epigenetics, high levels of glucose exert a long-lasting metabolic memory on vascular and immune cells, leading to molecular signatures linked to diabetes and CVD. High levels of glucose and their consequent increased formation of AGEs, leading to activation of RAGE, upregulate multiple elements of the interferon pathways, such as IRFs, IFNs, and ISGs, and downstream pathways that lead to CVD. Finally, evidence continues to accrue linking high levels of glucose and pathways such as aldose reductase (AR) and AGE-RAGE to oxidative stress and mitochondrial dysfunction; such dysfunction affects a broad range of cell types that contribute to CVD. This review considered the evidence for cardioprotective roles for inhibitors of SGLT2 and for agonists of the GLP1 Rs in clinical studies. Additionally, recent evidence links downstream consequences of high levels of glucose, such as increased flux through the AR pathway and AGE generation/RAGE activation with CVD-provoking mechanisms. Collectively, these considerations highlight that research has led to new therapies and new targets for therapeutic intervention in diabetes to prevent/mitigate CVD. Abbreviations: AGE, advanced glycation end product; AR, aldose reductase; CVD, cardiovascular disease; DNA-me, DNA methylation; IFN, interferon; IRF, interferon response factor; ISG, interferon stimulated genes; PTM, post-translational modification; RAGE, receptor for advanced glycation end products; ROS, reactive oxygen species; T1D, type 1 diabetes; T2D, type 2 diabetes; Δ, differential; and DRP1, dynamin-related protein 1
